D-Glucuronate
KEGG compound C00191
Also called: Glucuronic acid; Glucuronate

[Properties]
  Formula: C6H10O7
  Exact mass: 194.0427
  Mol weight: 194.14

[Reactions]
  myo-Inositol + Oxygen <=> D-Glucuronate + H2O (R01184, EC 1.13.99.1)
  ATP + D-Glucuronate <=> ADP + D-Glucuronate 1-phosphate (R01476, EC 2.7.1.43)
  H2O + beta-D-Glucuronoside <=> D-Glucuronate + Alcohol (R01478, EC 3.2.1.31)
  alpha-D-Glucuronoside + H2O <=> Alcohol + D-Glucuronate (R01480, EC 3.2.1.139)
  L-Gulonate + NADP+ <=> D-Glucuronate + NADPH + H+ (R01481, EC 1.1.1.19, 1.1.1.2)
  D-Glucuronate <=> D-Fructuronate (R01482, EC 5.3.1.12)
  D-Glucuronolactone + H2O <=> D-Glucuronate (R01483, EC 3.1.1.19)
  D-Glucurono-6,2-lactone + H2O <=> D-Glucuronate (R01484, EC 3.1.1.19)
  3-D-Glucuronosyl-N2,6-disulfo-beta-D-glucosamine + H2O <=> N,6-O-Disulfo-D-glucosamine + D-Glucuronate (R04512, EC 3.2.1.56)
  Bilirubin beta-diglucuronide + 2 H2O + 3 Reduced acceptor <=> D-Urobilinogen + 2 D-Glucuronate + 3 Acceptor (R04979, EC 3.2.1.31, 1.-.-.-)
  G10530 + H2O <=> N,6-O-Disulfo-D-glucosamine + D-Glucuronate (R06143, EC 3.2.1.56)
  G13040 + H2O <=> G09660 + D-Glucuronate (R07818, EC 3.2.1.31)
  Luteolin 7-O-[beta-D-glucuronosyl-(1->2)-beta-D-glucuronide]-4'-O-beta-D-glucuronide + H2O <=> Luteolin 7-O-[beta-D-glucuronosyl-(1->2)-beta-D-glucuronide] + D-Glucuronate (R08127, EC 3.2.1.31)
  SN38 glucuronide + H2O <=> SN-38 + D-Glucuronate (R08260, EC 3.2.1.31)
  UDP-glucuronate + H2O <=> UDP + D-Glucuronate (R08615, EC 2.4.1.17)
  D-Glucuronate + NAD+ + H2O <=> D-Glucarate + NADH + H+ (R09447)
  Baicalin + H2O <=> Baicalein + D-Glucuronate (R09533, EC 3.2.1.167)
  Mycophenolic acid O-acyl-glucuronide + H2O <=> Mycophenolate + D-Glucuronate (R10134, EC 3.1.1.93)
  G00526 + H2O <=> G00711 + D-Glucuronate (R10830, EC 3.2.1.31)
  D-Glucuronate + NAD+ <=> D-Glucaro-1,5-lactone + NADH + H+ (R10842, EC 1.1.1.203)

[Pathways]
  Pentose and glucuronate interconversions (map00040)
  Ascorbate and aldarate metabolism (map00053)
  Amino sugar and nucleotide sugar metabolism (map00520)
  Inositol phosphate metabolism (map00562)
  Metabolic pathways (map01100)
  Microbial metabolism in diverse environments (map01120)
  Biosynthesis of cofactors (map01240)
  Biosynthesis of nucleotide sugars (map01250)

[Modules]
  Glucuronate pathway (uronate pathway) (M00014)
  D-Glucuronate degradation, D-glucuronate => pyruvate + D-glyceraldehyde-3P (M00061)
  Ascorbate biosynthesis, animals, glucose-1P => ascorbate (M00129)
  UDP-GlcA biosynthesis, myo-inositol => GlcA => UDP-GlcA (M00994)

[Classification]
  Compounds with biological roles > Carbohydrates > Monosaccharides > Sugar acids
  Risk category of Japanese OTC drugs > Third-class OTC drugs > Inorganic and organic chemicals > Sodium glucuronate hydrate
  Nucleotide sugars [br08020.html] > Monosaccharides vs nucleotides

[Cross-references]
  CAS: 6556-12-3
  PubChem: 3491
  ChEBI: 15748 4178 47952
  KNApSAcK: C00001123
  PDB-CCD: BDP[PDBj] GCU[PDBj]
  NIKKAJI: J82.112H
